# synapse differentiation-inducing gene protein 1
KEGG ortholog K23903
Symbol: SYNDIG1

[Functional classification]
KEGG Orthology (KO) > Brite Hierarchies > Protein families: signaling and cellular processes > Transporters
Transporters > Other transporters > Accessory factors involved in transport

[Genes in model organisms]
Homo sapiens (human): SYNDIG1
Mus musculus (house mouse): Syndig1
Rattus norvegicus (rat): Syndig1
Danio rerio (zebrafish): syndig1

[Cross-references]
TC: 8.A.58.2.13

[References]
Kalashnikova E et al. SynDIG1: an activity-regulated, AMPA- receptor-interacting transmembrane protein that regulates excitatory synapse development. Neuron 65:80-93 (2010) PMID:20152115
